2-cyano-3,12-dioxooleana-1,9(11)-dien-28-oic acid ethyl amide
Homo sapiens, Comparative Toxicogenomics Database, MeSH C518860

2-cyano-3,12-dioxooleana-1,9(11)-dien-28-oic acid ethyl amide results in increased cleavage of protein:
- PARP1 (PMID 17363558)

2-cyano-3,12-dioxooleana-1,9(11)-dien-28-oic acid ethyl amide results in decreased phosphorylation of protein:
- STAT3 (PMID 17363558)

Interactions in context:
- 2-cyano-3,12-dioxooleana-1,9(11)-dien-28-oic acid ethyl amide affects the localization of and results in increased activity of NFE2L2 protein (PMID 22746536)

Effects on cell and tissue processes:
- 2-cyano-3,12-dioxooleana-1,9(11)-dien-28-oic acid ethyl amide inhibits the reaction [Lipopolysaccharides results in increased positive regulation of hepatic stellate cell activation], in Liver, Hepatic Stellate Cells, Cell Line (PMID 26443840)
